Organism: Homo sapiens

Steps in order:

1. AKT phosphorylates FOXO1A
Reaction: 3 ATP + FOXO1 -> 3 ADP + p-T24,S256,S319-FOXO1
Location: nucleoplasm
Enzyme or catalyst: Active AKT, protein serine/threonine kinase activity (EC 2.7.11.-)
One or more of the isoforms of AKT catalyzes the phosphorylation of FOXO1A protein at three sites, threonine-24, serine-256, and serine-319 (Zhang et al. 2002, 2006). This reaction occurs in the nucleoplasm, and thus is dependent on the phosphorylation and nuclear import of AKT in response to upstream regulatory factors (Burgering and Kops 2002).
Where:
  p-T24,S256,S319-FOXO1: with O-phospho-L-threonine at 24, O-phospho-L-serine at 256, O-phospho-L-serine at 319
  Active AKT = any of p-T308,S473-AKT1, p-T309,S474-AKT2, p-T305,S472-AKT3
  p-T308,S473-AKT1: with O-phospho-L-threonine at 308, O-phospho-L-serine at 473
  p-T309,S474-AKT2: with O-phospho-L-threonine at 309, O-phospho-L-serine at 474
  p-T305,S472-AKT3: with O-phospho-L-threonine at 305, O-phospho-L-serine at 472
PMID: 12114024, 16540465, 12228231
Followed by: step 2

2. Phosphorylated FOXO1A is excluded from the nucleus
Reaction: p-T24,S256,S319-FOXO1 [nucleoplasm] -> p-T24,S256,S319-FOXO1 [cytosol]
Phosphorylated FOXO1A is transported from the nucleoplasm to the cytosol (Zhang et al. 2002).
PMID: 12228231

Participating genes (4): AKT1, AKT2, AKT3, FOXO1

Name of the pathway: AKT-mediated inactivation of FOXO1A
Reactome R-HSA-211163; GO: regulation of type B pancreatic cell development (GO:2000074)

Parent pathway: Regulation of gene expression in beta cells

The unphosphorylated form of FOXO1A shuttles between the nucleus and cytoplasm, maintaining a substantial concentration of this protein in the nucleoplasm, where it functions as a transcription factor. Phosphorylation of the protein, catalyzed by activated AKT, causes its exclusion from the nucleus (Zhang et al. 2002).
PMID: 12228231